Ligand: a
Organism: Mus musculus

Receptors in cell-cell communication lists:
1. Atrn (Attractin): listed by Baccin 2020, CellTalkDB, ConnectomeDB2025, LIANA mouse consensus, NicheNet v1, Skelly 2018; other ligand; curators' verdict: not expressed; PMID 11137996
2. Mc1r (Melanocyte-stimulating hormone receptor): listed by Baccin 2020, CellTalkDB, ConnectomeDB2025, LIANA mouse consensus, NicheNet v1; inferred from the human pair; other ligand; curators' verdict: not expressed; PMID 12851328, 9058374
3. Mc2r (Adrenocorticotropic hormone receptor): listed by Baccin 2020, ConnectomeDB2025, LIANA mouse consensus, NicheNet v1, Skelly 2018; inferred from the human pair; predicted; other ligand; curators' verdict: not expressed; PMID 9058374
4. Mc3r (Melanocortin receptor 3): listed by Baccin 2020, ConnectomeDB2025, LIANA mouse consensus, NicheNet v1, Skelly 2018; inferred from the human pair; other ligand; curators' verdict: not expressed; PMID 9058374
5. Mc4r (Melanocortin receptor 4): listed by Baccin 2020, ConnectomeDB2025, LIANA mouse consensus, NicheNet v1, Skelly 2018; inferred from the human pair; other ligand; curators' verdict: not expressed; PMID 9058374
6. Mc5r (Melanocortin receptor 5): listed by Baccin 2020, ConnectomeDB2025, LIANA mouse consensus, NicheNet v1, Skelly 2018; inferred from the human pair; other ligand; curators' verdict: not expressed; PMID 9058374
7. F11r (Junctional adhesion molecule A): listed by Baccin 2020, NicheNet v1, Skelly 2018; predicted; other ligand; curators' verdict: not expressed; PMID 11447115
8. Mgrn1 (E3 ubiquitin-protein ligase MGRN1): listed by LIANA mouse consensus, NicheNet v1